MNXR120945: bacteriochlorophyllide-a dehydrogenase

Reaction: NADH (MNXM10) + H(+) (MNXM1) + bacteriochlorophyllide b (MNXM726548) = 3-deacetyl-3-(1-hydroxyethyl)-bacteriochlorophyllide g (MNXM164221) + NAD(+) (MNXM8)
Mass and charge balanced.
Compounds:
- NADH (MNXM10; chebi:57945), C21H27N7O14P2, charge -2, SMILES NC(=O)C1=CN([C@@H]2O[C@H](COP(=O)([O-])OP(=O)([O-])OC[C@H]3O[C@@H](N4C=NC5=C4N=CN=C5N)[C@H](O)[C@@H]3O)[C@@H](O)[C@H]2O)C=CC1
- H(+) (MNXM1; mnx:PROTON), H, charge 1, SMILES [H+]
- bacteriochlorophyllide b (MNXM726548; metacycM:CPD-18885), C35H32MgN4O6, charge -2, SMILES C/C=C1/C2=N3C(=CC4=C(C(C)=O)C(C)=C5C=C6[C@@H](C)[C@H](CCC(=O)[O-])C7=N6~[Mg]~3(N54)N3C(=C2)C(C)=C2C(=O)[C-](C(=O)OC)C7=C23)[C@@H]1C
- 3-deacetyl-3-(1-hydroxyethyl)-bacteriochlorophyllide g (MNXM164221; metacycM:CPD-18887), C35H34MgN4O6, charge -2, SMILES C/C=C1/C2=N3C(=CC4=C(C(C)O)C(C)=C5C=C6[C@@H](C)[C@H](CCC(=O)[O-])C7=N6~[Mg]~3(N54)N3C(=C2)C(C)=C2C(=O)[C-](C(=O)OC)C7=C23)[C@@H]1C
- NAD(+) (MNXM8; chebi:57540), C21H26N7O14P2, charge -1, SMILES NC(=O)C1=CC=C[N+]([C@@H]2O[C@H](COP(=O)([O-])OP(=O)([O-])OC[C@H]3O[C@@H](N4C=NC5=C4N=CN=C5N)[C@H](O)[C@@H]3O)[C@@H](O)[C@H]2O)=C1
EC numbers: 1.1.1.396 (bacteriochlorophyllide-a dehydrogenase)

The same reaction in each source database:
- MetaCyc RXN-17479: 3-deacetyl-3-(1-hydroxyethyl)-bacteriochlorophyllide g + NAD+ => bacteriochlorophyllide b + NADH + H+
